Jurkat T-cells
Organism: Homo sapiens
Source: UniProt tissue, tissue

Members (4):
- ELF4, INPP4A, KIF27, KIF7